AQP2 (Homo sapiens): relations recorded in PhosphoSitePlus

AQP2 has its phosphorylation controlled by PRKACA [PMID 9227644, 11042132, 11067864, 11076974, 12194985, 14519593 and 17 more]; PRKACB [PMID 9227644, 11042132, 11067864, 11076974, 12194985, 14519593 and 17 more]; PRKCA [PMID 11042132, 11067864, 11076974, 12194985, 14519593, 15625084 and 16 more]; ROCK1 [PMID 22778181, 28710278, 29145196, 32486031, 32529500].